Organism: Homo sapiens
Source: UniProt tissue, tissue

Members (5):
1. IKZF1, KIF2C, LY6E, TNFSF11, TNFSF13B

Category: Peripheral blood Leukocytes